Reaction class: C4a-C6a:C2b+*-*+O6a:O4a-O6a
KEGG reaction class RC00754 (atom-type changes at the reaction centre, the different atoms and the matched atoms)

## Substrate-product pairs
* Formate / 2-Hydroxymuconate semialdehyde
* Formate / 4-Carboxy-2-hydroxymuconate semialdehyde

## Reactions
* 2-Hydroxy-2,4-pentadienoate + Formate <=> 2-Hydroxymuconate semialdehyde + H2O (R02604)
* 4-Carboxy-2-hydroxymuconate semialdehyde + H2O <=> 4-Methylene-2-oxoglutarate + Formate (R04488)

## Pathways
* Degradation of aromatic compounds (rn01220)

## Orthologs
* 2-hydroxymuconate-semialdehyde hydrolase [EC:3.7.1.9] (K10216)
